Organism: Homo sapiens

Ligands in cell-cell communication lists:
BMP2 (Bone morphogenetic protein 2): listed by LRdb, NicheNet v1, Ramilowski 2015, iTALK; literature supported; predicted; PMID 18287331
BMP4 (Bone morphogenetic protein 4): listed by LRdb, Ramilowski 2015, iTALK; putative
BMP5 (Bone morphogenetic protein 5): listed by LRdb, Ramilowski 2015, iTALK; putative
FST (Follistatin): listed by LRdb, Ramilowski 2015, iTALK; putative
RGMA (Repulsive guidance molecule A): listed by LRdb, Ramilowski 2015, iTALK; putative
RGMB (Repulsive guidance molecule B): listed by LRdb, Ramilowski 2015, iTALK; putative
BMP6 (Bone morphogenetic protein 6): listed by NicheNet v1; predicted

Receptor: HFE2